MNXR177235: nicotinamide-beta-riboside hydrolase

Reaction: beta-nicotinamide D-riboside + H2O = H(+) + nicotinamide + aldehydo-D-ribose
Mass and charge balanced.
Compounds:
- beta-nicotinamide D-riboside (MNXM1101283; chebi:15927), C11H15N2O5, charge 1, SMILES NC(=O)C1=C[N+]([C@@H]2O[C@H](CO)[C@@H](O)[C@H]2O)=CC=C1
- H2O (WATER; mnx:WATER), H2O, charge 0, SMILES [H]O[H]
- H(+) (MNXM1; mnx:PROTON), H, charge 1, SMILES [H+]
- nicotinamide (MNXM216; chebi:17154), C6H6N2O, charge 0, SMILES NC(=O)C1=CC=CN=C1
- aldehydo-D-ribose (MNXM732918; chebi:47014), C5H10O5, charge 0, SMILES O=C[C@H](O)[C@H](O)[C@H](O)CO
EC numbers: 3.2.2.-

The same reaction in each source database:
- ModelSEED rxn24927 (nicotinamide-beta-riboside hydrolase; RXN-8441.c): H2O + N-Ribosylnicotinamide = H+ + Nicotinamide + RIBOSE
